# Renalase (gene RNLS, UniProt Q5VYX0, HMDBP08289, locus 10q23.31); also called MAO-C, Monoamine oxidase-C

Organism: Homo sapiens
EC: 1.6.3.5
Location: Secreted
General function: Involved in oxidoreductase activity
Specific function: Probable FAD-dependent amine oxidase secreted by the kidney, which circulates in blood and modulates cardiac function and systemic blood pressure. Degrades catecholamines such as dopamine, norepinephrine and epinephrine in vitro. Lowers blood pressure in vivo by decreasing cardiac contractility and heart rate and preventing a compensatory increase in peripheral vascular tone, suggesting a causal link to the increased plasma catecholamine and heightened cardiovascular risk. High concentrations of catecholamines activate plasma renalase and promotes its secretion and synthesis. According to PubMed:17385068, is unlikely that renalase has physiologically relevant catecholamine-oxidizing activity
Domains: Amino_oxidase (PF01593)

## Associated metabolites
FAD

## References
PMID 14702039, PMID 15489334, PMID 15164054, PMID 15841207, PMID 17385068